Relations of Homo sapiens TRH in Comparative Toxicogenomics Database, through Pathway Commons
Gene-to-gene relations here were derived automatically, often by joining two papers through a shared chemical. They need not mean that one gene acts on the other.

TRH changes the state of PRL; TSHB.
TRH controls expression of TSHB.
TRH is affected by 2-palmitoylglycerol [PMID 37199045]; 5-azacytidine [PMID 19194470]; N-methyl-4-phenylpyridinium [PMID 24810058]; Resveratrol [PMID 23224687, 23557933]; Verapamil [PMID 7851873]; acrylamide [PMID 32763439]; all-trans-retinoic acid [PMID 16788091, 33167477]; amitriptyline [PMID 6455462]; benzo[a]pyrene [PMID 27901495]; benzo[e]pyrene [PMID 30157460]; cadmium atom [PMID 35301059]; disodium selenite [PMID 18175754]; doxorubicin [PMID 29803840]; ethanol [PMID 31059573]; fonofos [PMID 22847954]; lead(0) [PMID 28903495]; methapyrilene [PMID 30157460]; methylmercury chloride [PMID 34089799]; octreotide [PMID 1518433]; paracetamol [PMID 26690555]; parathion [PMID 22847954]; sodium arsenite [PMID 28589171]; sunitinib [PMID 31533062]; terbufos [PMID 22847954]; triclosan [PMID 30510588].
TRH is affected by valproic acid [PMID 21427059, 23179753].